Pathway: pentose phosphate pathway
Organism: Chlamydia trachomatis serovar L2b (strain UCH-1/proctitis)

Class: Carbohydrate degradation

Sub-pathway: D-ribose 5-phosphate from D-ribulose 5-phosphate (non-oxidative stage)
Step 1 of 1: Ribose-5-phosphate isomerase A, gene rpiA (CTLon_0460), UniProt B0BBJ3, EC 5.3.1.6
  aldehydo-D-ribose 5-phosphate = D-ribulose 5-phosphate [RHEA:14657]
  Evidence for the pathway: by sequence model
